Reaction: Te-Adenosyl-L-telluromethionine + 2-Oleoyl-1-stearoyl-sn-glycero-3-phosphoglycerol <-> Unknown + Te-Adenosyl-L-tellurohomocysteine (SABIO-RK)

Escherichia coli: cyclopropane-fatty-acyl-phospholipid synthase (EC 2.1.1.79), cfa (P0A9H7), cfa (P0A9H8). Source: Isotope and elemental effects indicate a rate-limiting methyl transfer as the initial step in the reaction catalyzed by Escherichia coli cyclopropane fatty acid synthase (PMID 15491158).
  2-Oleoyl-1-stearoyl-sn-glycero-3-phosphoglycerol + Te-Adenosyl-L-telluromethionine => Te-Adenosyl-L-tellurohomocysteine + Unknown; rate law Michaelis-Menten; recombinant; pH 7.5, 37 °C; concentration(Te-Adenosyl-L-telluromethionine) 1e-05 to 0.003 M, kcat/Km(Te-Adenosyl-L-telluromethionine) 81.5 ± 12 M^-1 s^-1, kcat 0.06033 ± 0.003 s^-1, Km(Te-Adenosyl-L-telluromethionine) 0.00074 ± 0.000102 M, concentration(unknown compound) 5e-06 M, concentration(2-Oleoyl-1-stearoyl-sn-glycero-3-phosphoglycerol) 0.015 M